Pathway: biotin biosynthesis
Organism: Anaeromyxobacter dehalogenans (strain 2CP-C)

Class: Cofactor biosynthesis

Member: 8-amino-7-oxononanoate synthase, gene bioF (Adeh_3452), UniProt Q2IF62, EC 2.3.1.47
  6-carboxyhexanoyl-[ACP] + L-alanine + H(+) = (8S)-8-amino-7-oxononanoate + holo-[ACP] + CO2 [RHEA:42288]
  Cofactors: pyridoxal 5'-phosphate
  Function: Catalyzes the decarboxylative condensation of pimeloyl-[acyl-carrier protein] and L-alanine to produce 8-amino-7-oxononanoate (AON), [acyl-carrier protein], and carbon dioxide.
  Evidence for the pathway: by sequence model

Sub-pathway: biotin from 7,8-diaminononanoate
Step 1 of 2: ATP-dependent dethiobiotin synthetase BioD, gene bioD (Adeh_0070), UniProt Q2IM14, EC 6.3.3.3
  (7R,8S)-7,8-diammoniononanoate + CO2 + ATP = (4R,5S)-dethiobiotin + ADP + phosphate + 3 H(+) [RHEA:15805]
  Cofactors: Mg(2+)
  Location: Cytoplasm
  Function: Catalyzes a mechanistically unusual reaction, the ATP-dependent insertion of CO2 between the N7 and N8 nitrogen atoms of 7,8-diaminopelargonic acid (DAPA, also called 7,8-diammoniononanoate) to form a ureido ring.
  Evidence for the pathway: by sequence model
Step 2 of 2: Biotin synthase, gene bioB (Adeh_3453), UniProt Q2IF61, EC 2.8.1.6
  (4R,5S)-dethiobiotin + (sulfur carrier)-SH + 2 reduced [2Fe-2S]-[ferredoxin] + 2 S-adenosyl-L-methionine = (sulfur carrier)-H + biotin + 2 5'-deoxyadenosine + 2 L-methionine + 2 oxidized [2Fe-2S]-[ferredoxin] [RHEA:22060]
  Cofactors: [4Fe-4S] cluster, [2Fe-2S] cluster
  Function: Catalyzes the conversion of dethiobiotin (DTB) to biotin by the insertion of a sulfur atom into dethiobiotin via a radical-based mechanism.
  Evidence for the pathway: by sequence model
